Regulator: ZNF14 (zinc finger protein 14)
Species: Homo sapiens
Database: CollecTRI2
Regulator class: DNA-binding transcription factor
Content: signed links from curated resources and from text mining of abstracts (ExTRI2); counts in brackets are statements of an increase or a decrease

Activated targets (1):
- ESR2 (estrogen receptor 2): ExTRI2; PMID 24509264
